Pathway: gluconeogenesis
Organism: Haemophilus influenzae (strain 86-028NP)

Class: Carbohydrate biosynthesis

Member: Fructose-1,6-bisphosphatase class 1, gene fbp (NTHI1394), UniProt Q4QL80, EC 3.1.3.11
  beta-D-fructose 1,6-bisphosphate + H2O = beta-D-fructose 6-phosphate + phosphate [RHEA:11064]
  Cofactors: Mg(2+)
  Location: Cytoplasm
  Evidence for the pathway: by sequence model
Member: Phosphoenolpyruvate carboxykinase (ATP), gene pckA (NTHI0973), UniProt Q4QM91, EC 4.1.1.49
  oxaloacetate + ATP = phosphoenolpyruvate + ADP + CO2 [RHEA:18617]
  Cofactors: Mn(2+)
  Location: Cytoplasm
  Function: Involved in the gluconeogenesis. Catalyzes the conversion of oxaloacetate (OAA) to phosphoenolpyruvate (PEP) through direct phosphoryl transfer between the nucleoside triphosphate and OAA.
  Evidence for the pathway: by sequence model
Member: Glucose-6-phosphate isomerase, gene pgi (NTHI1475), UniProt Q4QL07, EC 5.3.1.9
  alpha-D-glucose 6-phosphate = beta-D-fructose 6-phosphate [RHEA:11816]
  Location: Cytoplasm
  Evidence for the pathway: by sequence model
Member: Triosephosphate isomerase, gene tpiA (NTHI0800), UniProt Q4QMN8, EC 5.3.1.1
  D-glyceraldehyde 3-phosphate = dihydroxyacetone phosphate [RHEA:18585]
  Location: Cytoplasm
  Evidence for the pathway: by sequence model
